Left side:
- L-threo-3-phenylserine [L-threo-3-phenylserine zwitterion]: CHEBI:57901; formula C9H11NO3, charge 0; SMILES [NH3+][C@H](C(=O)[O-])[C@@H](O)c1ccccc1
Right side:
- 3-phenylpyruvate [keto-phenylpyruvate]: CHEBI:18005; formula C9H7O3, charge -1; SMILES O=C([O-])C(=O)Cc1ccccc1
- NH4(+) [ammonium]: CHEBI:28938; formula H4N, charge 1; SMILES [NH4+]
Reaction SMILES (left to right): [NH3+][C@H](C(=O)[O-])[C@@H](O)C1=CC=CC=C1>>O=C([O-])C(=O)CC1=CC=CC=C1.[H][N+]([H])([H])[H]
Status: approved, chemically balanced.

Enzymes curated in Swiss-Prot (1 proteins, 1 organisms):
- Ralstonia pickettii (Burkholderia pickettii): psdht, Phenylserine dehydratase (Q10725; experimental; PMID:12596884, PMID:8743570)

Literature: PMID:8743570, PMID:12596884

These participants make up RHEA:46328: L-threo-3-phenylserine = 3-phenylpyruvate + NH4(+)
